NOL11: innate immunity interactions
Curated in InnateDB. Organism: Homo sapiens.

- RNF2 (RING1B) physically associates with NOL11 (physical association). anti bait coimmunoprecipitation, epithelial cell, prostate gland, PMID 24457600